Organism: Bradyrhizobium diazoefficiens (strain JCM 10833 / BCRC 13528 / IAM 13628 / NBRC 14792 / USDA 110)

Sub-pathway: S-methyl-5-thio-alpha-D-ribose 1-phosphate from S-methyl-5'-thioadenosine (phosphorylase route)
Step 1 of 1: S-methyl-5'-thioadenosine phosphorylase, gene mtnP (blr0960), UniProt Q89VT5, EC 2.4.2.28
  S-methyl-5'-thioadenosine + phosphate = 5-(methylsulfanyl)-alpha-D-ribose 1-phosphate + adenine [RHEA:11852]
  Function: Catalyzes the reversible phosphorylation of S-methyl-5'-thioadenosine (MTA) to adenine and 5-methylthioribose-1-phosphate. Involved in the breakdown of MTA, a major by-product of polyamine biosynthesis. Responsible for the first step in the methionine salvage pathway after MTA has been generated from S-adenosylmethionine. Has broad substrate specificity with 6-aminopurine nucleosides as preferred substrates.
  Evidence for the pathway: by sequence model

Pathway: L-methionine biosynthesis via salvage pathway (amino-acid biosynthesis) in Bradyrhizobium diazoefficiens (strain JCM 10833 / BCRC 13528 / IAM 13628 / NBRC 14792 / USDA 110).
